9beta-pimara-7,15-dien-19-ol,[reduced NADPH---hemoprotein reductase]:oxygen 19-oxidoreductase
KEGG reaction R09863

## Equation
9beta-Pimara-7,15-dien-19-ol + Oxygen + [Reduced NADPH---hemoprotein reductase] <=> 9beta-Pimara-7,15-dien-19-al + [Oxidized NADPH---hemoprotein reductase] + 2 H2O

## Compounds
* H2O (C00001, H2O)
* Oxygen (C00007, O2)
* [Reduced NADPH---hemoprotein reductase] (C03024)
* [Oxidized NADPH---hemoprotein reductase] (C03161)
* 9beta-Pimara-7,15-dien-19-ol (C20147, C20H32O)
* 9beta-Pimara-7,15-dien-19-al (C20148, C20H30O)

## Substrate-product pairs
* 9beta-Pimara-7,15-dien-19-ol / 9beta-Pimara-7,15-dien-19-al (RC00893)

## Enzymes
* 9beta-pimara-7,15-diene oxidase (EC 1.14.14.111)
* Transferred to 1.14.14.111 (EC 1.14.13.144)

## Comment
* the second step of three-step reaction (see R09865, R09862+R09863+R09864)

## Cross-references
* RHEA: 31962
